A mathematical model


Rules and equations
- d(V_membrane)/dt = -(i_Na + i_Ca + i_CaK + i_Kr + i_Ks + i_to + i_K1 + i_Kp + i_NaCa + i_NaK + i_p_Ca + i_Na_b + i_Ca_b + i_Stim)
- d(m)/dt = alpha_m * (1 - m) - beta_m * m
- d(h)/dt = alpha_h * (1 - h) - beta_h * h
- d(j)/dt = alpha_j * (1 - j) - beta_j * j
- d(X_kr)/dt = (X_kr_inf - X_kr) / tau_X_kr
- d(X_ks)/dt = (X_ks_infinity - X_ks) / tau_X_ks
- d(X_to)/dt = alpha_X_to * (1 - X_to) - beta_X_to * X_to
- d(Y_to)/dt = alpha_Y_to * (1 - Y_to) - beta_Y_to * Y_to
- d(f_L_type_Ca_current_f_gate)/dt = (f_infinity - f_L_type_Ca_current_f_gate) / tau_f
- d(d_L_type_Ca_current_d_gate)/dt = (d_infinity - d_L_type_Ca_current_d_gate) / tau_d
- d(f_Ca_L_type_Ca_current_f_Ca_gate)/dt = (f_Ca_infinity - f_Ca_L_type_Ca_current_f_Ca_gate) / tau_f_Ca
- d(Ca_SR)/dt = beta_SR * (J_up - J_leak - J_rel) * V_myo / V_SR
- d(Ca_i_calcium_dynamics)/dt = beta_i * (J_rel + J_leak - J_up - A_Cap * C_sc / (2 * F_membrane * V_myo) * (i_Ca + i_Ca_b + i_p_Ca - 2 * i_NaCa))
- i_Stim = {stim_amplitude if time >= stim_start and time <= stim_end and time - stim_start - floor((time - stim_start) / stim_period) * stim_period <= stim_duration; otherwise 0}
- E_Na = R_membrane * T_membrane / F_membrane * ln(Na_o / Na_i)
- i_Na = g_Na * m^3 * h * j * (V_membrane - E_Na)
- E0_m_fast_sodium_current_m_gate = V_fast_sodium_current_m_gate + 47.13
- alpha_m = 0.32 * E0_m_fast_sodium_current_m_gate / (1 - exp((-0.1) * E0_m_fast_sodium_current_m_gate))
- beta_m = 0.08 * exp((-V_fast_sodium_current_m_gate) / 11)
- alpha_h = 0.135 * exp((V_fast_sodium_current_h_gate + 80) / (-6.8))
- beta_h = 7.5 / (1 + exp((-0.1) * (V_fast_sodium_current_h_gate + 11)))
- alpha_j = 0.175 * exp((V_fast_sodium_current_j_gate + 100) / (-23)) / (1 + exp(0.15 * (V_fast_sodium_current_j_gate + 79)))
- beta_j = 0.3 / (1 + exp((-0.1) * (V_fast_sodium_current_j_gate + 32)))
- i_K1 = g_K1 * K1_infinity * K_o / (K_o + K_mK1) * (V_membrane - E_K_rapid_activating_delayed_rectifiyer_K_current)
- K1_infinity = 1 / (2 + exp(1.62 * F_time_independent_potassium_current_K1_gate / (R_time_independent_potassium_current_K1_gate * T_time_independent_potassium_current_K1_gate) * (V_time_independent_potassium_current_K1_gate - E_K_time_independent_potassium_current_K1_gate)))
- E_K_rapid_activating_delayed_rectifiyer_K_current = R_membrane * T_membrane / F_membrane * ln(K_o / K_i)
- R_V = 1 / (1 + 2.5 * exp(0.1 * (V_membrane + 28)))
- i_Kr = g_Kr * R_V * X_kr * sqrt(K_o / 4) * (V_membrane - E_K_rapid_activating_delayed_rectifiyer_K_current)
- X_kr_inf = 1 / (1 + exp(-2.182 - 0.1819 * V_rapid_activating_delayed_rectifiyer_K_current_X_kr_gate))
- tau_X_kr = 43 + 1 / (exp(-5.495 + 0.1691 * V_rapid_activating_delayed_rectifiyer_K_current_X_kr_gate) + exp(-7.677 - 0.0128 * V_rapid_activating_delayed_rectifiyer_K_current_X_kr_gate))
- E_Ks = R_membrane * T_membrane / F_membrane * ln((K_o + 0.01833 * Na_o) / (K_i + 0.01833 * Na_i))
- i_Ks = g_Ks * X_ks^2 * (V_membrane - E_Ks)
- X_ks_infinity = 1 / (1 + exp((V_slow_activating_delayed_rectifiyer_K_current_X_ks_gate - 16) / (-13.6)))
- tau_X_ks = 1 / (7.19e-05 * (V_slow_activating_delayed_rectifiyer_K_current_X_ks_gate - 10) / (1 - exp((-0.148) * (V_slow_activating_delayed_rectifiyer_K_current_X_ks_gate - 10))) + 0.000131 * (V_slow_activating_delayed_rectifiyer_K_current_X_ks_gate - 10) / (exp(0.0687 * (V_slow_activating_delayed_rectifiyer_K_current_X_ks_gate - 10)) - 1))
- i_to = g_to * X_to * Y_to * (V_membrane - E_K_rapid_activating_delayed_rectifiyer_K_current)
- alpha_X_to = 0.04516 * exp(0.03577 * V_transient_outward_potassium_current_X_to_gate)
- beta_X_to = 0.0989 * exp((-0.06237) * V_transient_outward_potassium_current_X_to_gate)
- alpha_Y_to = 0.005415 * exp((V_transient_outward_potassium_current_Y_to_gate + 33.5) / (-5)) / (1 + 0.051335 * exp((V_transient_outward_potassium_current_Y_to_gate + 33.5) / (-5)))
- beta_Y_to = 0.005415 * exp((V_transient_outward_potassium_current_Y_to_gate + 33.5) / 5) / (1 + 0.051335 * exp((V_transient_outward_potassium_current_Y_to_gate + 33.5) / 5))
- i_Kp = g_Kp * Kp_V * (V_membrane - E_K_rapid_activating_delayed_rectifiyer_K_current)
- Kp_V = 1 / (1 + exp((7.488 - V_plateau_potassium_current_Kp_gate) / 5.98))
- f_NaK = 1 / (1 + 0.1245 * exp((-0.1) * V_membrane * F_membrane / (R_membrane * T_membrane)) + 0.0365 * sigma * exp((-V_membrane) * F_membrane / (R_membrane * T_membrane)))
- sigma = 1 / 7 * (exp(Na_o / 67.3) - 1)
- i_NaK = i_NaK_max * f_NaK / (1 + (K_mNai / Na_i)^1.5) * K_o / (K_o + K_mKo)
- i_NaCa = K_NaCa / ((K_mNa^3 + Na_o^3) * (K_mCa + Ca_o) * (1 + K_sat * exp((eta - 1) * V_membrane * F_membrane / (R_membrane * T_membrane)))) * (exp(eta * V_membrane * F_membrane / (R_membrane * T_membrane)) * Na_i^3 * Ca_o - exp((eta - 1) * V_membrane * F_membrane / (R_membrane * T_membrane)) * Na_o^3 * Ca_i_calcium_dynamics)
- i_p_Ca = i_pCa_max * Ca_i_calcium_dynamics / (K_mpCa + Ca_i_calcium_dynamics)
- E_Ca = R_membrane * T_membrane / (2 * F_membrane) * ln(Ca_o / Ca_i_calcium_dynamics)
- i_Ca_b = g_Cab * (V_membrane - E_Ca)
- i_Na_b = g_Nab * (V_membrane - E_Na)
- i_Ca = i_Ca_max * f_L_type_Ca_current_f_gate * d_L_type_Ca_current_d_gate * f_Ca_L_type_Ca_current_f_Ca_gate
- i_Ca_max = P_Ca / C_sc * 4 * V_membrane * F_membrane^2 / (R_membrane * T_membrane) * (Ca_i_calcium_dynamics * exp(2 * V_membrane * F_membrane / (R_membrane * T_membrane)) - 0.341 * Ca_o) / (exp(2 * V_membrane * F_membrane / (R_membrane * T_membrane)) - 1)
- i_CaK = P_CaK / C_sc * f_L_type_Ca_current_f_gate * d_L_type_Ca_current_d_gate * f_Ca_L_type_Ca_current_f_Ca_gate / (1 + i_Ca_max / i_Ca_half) * 1000 * V_membrane * F_membrane^2 / (R_membrane * T_membrane) * (K_i * exp(V_membrane * F_membrane / (R_membrane * T_membrane)) - K_o) / (exp(V_membrane * F_membrane / (R_membrane * T_membrane)) - 1)
- f_infinity = 1 / (1 + exp((V_L_type_Ca_current_f_gate + 12.5) / 5))
- tau_f = 30 + 200 / (1 + exp((V_L_type_Ca_current_f_gate + 20) / 9.5))
- d_infinity = 1 / (1 + exp((V_L_type_Ca_current_d_gate + 10) / (-6.24)))
- E0_m_L_type_Ca_current_d_gate = V_L_type_Ca_current_d_gate + 40
- tau_d = 1 / (0.25 * exp((-0.01) * V_L_type_Ca_current_d_gate) / (1 + exp((-0.07) * V_L_type_Ca_current_d_gate)) + 0.07 * exp((-0.05) * E0_m_L_type_Ca_current_d_gate) / (1 + exp(0.05 * E0_m_L_type_Ca_current_d_gate)))
- f_Ca_infinity = 1 / (1 + (Ca_i_L_type_Ca_current_f_Ca_gate / K_mfCa)^3)
- tau_f_Ca = 30
- J_up = V_up / (1 + (K_mup / Ca_i_calcium_dynamics)^2)
- gamma = 1 / (1 + (2000 / Ca_SR)^3)
- J_rel = P_rel * f_calcium_dynamics * d_calcium_dynamics * f_Ca_calcium_dynamics * (gamma * Ca_SR - Ca_i_calcium_dynamics) / (1 + 1.65 * exp(V_membrane / 20))
- J_leak = P_leak * (Ca_SR - Ca_i_calcium_dynamics)
- beta_SR = 1 / (1 + CSQN_tot * K_mCSQN / (K_mCSQN + Ca_SR)^2)
- beta_i = 1 / (1 + CMDN_tot * K_mCMDN / (K_mCMDN + Ca_i_calcium_dynamics)^2)

Parameters
V_membrane (V) = -94.7 millivolt; R_membrane (R) = 8.314 joule per mole kelvin; T_membrane (T) = 310 kelvin; F_membrane (F) = 96.5 coulomb per millimole; stim_start = 50 millisecond; stim_end = 9000 millisecond; stim_period = 1000 millisecond; stim_duration = 1 millisecond; stim_amplitude = -80 microA per microF; g_Na = 12.8 milliS per microF; m = 0.00024676; V_fast_sodium_current_m_gate (V) millivolt
time_fast_sodium_current_m_gate (time) millisecond; h = 0.99869; V_fast_sodium_current_h_gate (V) millivolt; time_fast_sodium_current_h_gate (time) millisecond; j = 0.99887; V_fast_sodium_current_j_gate (V) millivolt; time_fast_sodium_current_j_gate (time) millisecond; g_K1 = 2.8 milliS per microF; K_mK1 = 13 millimolar; V_time_independent_potassium_current_K1_gate (V) millivolt; time_time_independent_potassium_current_K1_gate (time) millisecond; E_K_time_independent_potassium_current_K1_gate (E_K) millivolt
R_time_independent_potassium_current_K1_gate (R) joule per mole kelvin; T_time_independent_potassium_current_K1_gate (T) kelvin; F_time_independent_potassium_current_K1_gate (F) coulomb per millimole; g_Kr = 0.0136 milliS per microF; X_kr = 0.229; V_rapid_activating_delayed_rectifiyer_K_current_X_kr_gate (V) millivolt; time_rapid_activating_delayed_rectifiyer_K_current_X_kr_gate (time) millisecond; g_Ks = 0.0245 milliS per microF; X_ks = 0.0001; V_slow_activating_delayed_rectifiyer_K_current_X_ks_gate (V) millivolt; time_slow_activating_delayed_rectifiyer_K_current_X_ks_gate (time) millisecond; g_to = 0.23815 milliS per microF
X_to = 3.742e-05; V_transient_outward_potassium_current_X_to_gate (V) millivolt; time_transient_outward_potassium_current_X_to_gate (time) millisecond; Y_to = 1; V_transient_outward_potassium_current_Y_to_gate (V) millivolt; time_transient_outward_potassium_current_Y_to_gate (time) millisecond; g_Kp = 0.002216 milliS per microF; V_plateau_potassium_current_Kp_gate (V) millivolt; time_plateau_potassium_current_Kp_gate (time) millisecond; i_NaK_max = 0.693 microA per microF; K_mNai = 10 millimolar; K_mKo = 1.5 millimolar
K_mCa = 1380 micromolar; K_mNa = 87.5 millimolar; K_NaCa = 1500 microA per microF; K_sat = 0.2; eta = 0.35; K_mpCa = 0.05 micromolar; i_pCa_max = 0.05 microA per microF; g_Cab = 0.0003842 milliS per microF; g_Nab = 0.0031 milliS per microF; P_Ca = 2.26e-05 cm per millisecond; P_CaK = 5.79e-07 cm per millisecond; i_Ca_half = -0.265 microA per microF
C_sc = 1 microF per cm2; f_L_type_Ca_current_f_gate (f) = 0.983; V_L_type_Ca_current_f_gate (V) millivolt; time_L_type_Ca_current_f_gate (time) millisecond; d_L_type_Ca_current_d_gate (d) = 0.0001; V_L_type_Ca_current_d_gate (V) millivolt; time_L_type_Ca_current_d_gate (time) millisecond; f_Ca_L_type_Ca_current_f_Ca_gate (f_Ca) = 0.942; K_mfCa = 0.18 micromolar; V_L_type_Ca_current_f_Ca_gate (V) millivolt; time_L_type_Ca_current_f_Ca_gate (time) millisecond; Ca_i_L_type_Ca_current_f_Ca_gate (Ca_i) micromolar
Ca_i_calcium_dynamics (Ca_i) = 0.0472 micromolar; K_mCMDN = 2 micromolar; CMDN_tot = 10 micromolar; V_myo = 2.584e-05 microlitre; A_Cap = 0.0001534 cm2; Ca_SR = 320 micromolar; P_rel = 6 per millisecond; P_leak = 1e-06 per millisecond; K_mCSQN = 600 micromolar; CSQN_tot = 10000 micromolar; V_SR = 2e-06 microlitre; V_up = 0.1 micromolar per millisecond
K_mup = 0.32 micromolar; f_Ca_calcium_dynamics (f_Ca); f_calcium_dynamics (f); d_calcium_dynamics (d); Na_i = 10 millimolar; Na_o = 138 millimolar; Ca_o = 2000 micromolar; K_i = 149.4 millimolar; K_o = 4 millimolar

This is Fox2002_IonicMechanism_CardiacMyocytes (BioModels MODEL0911665321).

Publication: PMID 11788399

This a model from the article:
Ionic mechanism of electrical alternans.
Fox JJ, McHarg JL, Gilmour RF Jr. Am J Physiol Heart Circ Physiol 2002 Feb;282(2):H516-30 11788399 ,
Abstract:
Although alternans of action potential duration (APD) is a robust feature of the rapidly paced canine ventricle, currently available ionic models of cardiac myocytes do not recreate this phenomenon. To address this problem, we developed a new ionic model using formulations of currents based on previous models and recent experimental data. Compared with existing models, the inward rectifier K(+) current (I(K1)) was decreased at depolarized potentials, the maximum conductance and rectification of the rapid component of the delayed rectifier K(+) current (I(Kr)) were increased, and I(Kr) activation kinetics were slowed. The slow component of the delayed rectifier K(+) current (I(Ks)) was increased in magnitude and activation shifted to less positive voltages, and the L-type Ca(2+) current (I(Ca)) was modified to produce a smaller, more rapidly inactivating current. Finally, a simplified form of intracellular calcium dynamics was adopted. In this model, APD alternans occurred at cycle lengths = 150-210 ms, with a maximum alternans amplitude of 39 ms. APD alternans was suppressed by decreasing I(Ca) magnitude or calcium-induced inactivation and by increasing the magnitude of I(K1), I(Kr), or I(Ks). These results establish an ionic basis for APD alternans, which should facilitate the development of pharmacological approaches to eliminating alternans.
This model was taken from the CellML repository and automatically converted to SBML.
The original model was: Fox JJ, McHarg JL, Gilmour RF Jr. (2002) - version02
The original CellML model was created by:
Noble, Penny,
Oxford University